Pathway figure: Pathways for the provision of ornithine for citrulline synthesis
Paper: De novo synthesis is the main source of ornithine for citrulline production in neonatal pigs. Juan C. Marini, et al. Am J Physiol Endocrinol Metab. 2012 Dec 1;303(11):E1348-E1353. PMC3774079, Fig. 1
Automatic matches of the figure's words to Homo sapiens gene names (unchecked): PYCR1

Caption: Pathways for the provision of ornithine for citrulline synthesis. The de novo pathway synthesizes glutamate semialdehyde (GSA) from glutamine/glutamate and proline by means of glutaminase (), pyrroline-5-carboxylate (P5C) synthase (), and proline oxidase (). GSA can also be utilized for the synthesis of proline (P5C reductase, ) and glutamate (P5C dehydrogenase, ). In the preformed pathway, ornithine originates from the hydrolysis of arginine (ARG arginase) or is from extracellular sources [ornithine transporter 1 (ORN1)]. Ornithine aminotransferase (OAT) is bidirectional and can synthesize or dispose of ornithine. Finally, ornithine is utilized by ornithine transcarbamylase (OTC) for the synthesis of citrulline.
